MATALPHA1 (SGD:S000000636)
Organism: Saccharomyces cerevisiae S288C
Type: Gene Ontology causal activity model

Annotated activities:
- MATALPHA1 has DNA binding, bending [PMID 15118075]
- MATALPHA1 acts in regulation of mating-type specific transcription, DNA-templated [PMID 6337727]
- MATALPHA1 acts in regulation of transcription by RNA polymerase II [PMID 6337727]
- MATALPHA1 has transcription coactivator activity [PMID 6337727]
Other statements:
- MATALPHA1 (located in nucleus) [PMID 6337727]